methylthioalkylmalate synthase
Rhea reaction RHEA:25601

Enzyme classification: EC 2.3.3.17, methylthioalkylmalate synthase
Equation: 4-methylsulfanyl-2-oxobutanoate + acetyl-CoA + H2O = 2-(2-methylsulfanyl)ethylmalate + CoA + H(+)
Left side:
- 4-methylsulfanyl-2-oxobutanoate [4-methylthio-2-oxobutanoate]: CHEBI:16723; formula C5H7O3S, charge -1; SMILES CSCCC(=O)C(=O)[O-]
- acetyl-CoA [acetyl-CoA(4−)]: CHEBI:57288; formula C23H34N7O17P3S, charge -4; SMILES CC(=O)SCCNC(=O)CCNC(=O)[C@H](O)C(C)(C)COP(=O)([O-])OP(=O)([O-])OC[C@H]1O[C@@H](n2cnc3c(N)ncnc32)[C@H](O)[C@@H]1OP(=O)([O-])[O-]
- H2O [water]: CHEBI:15377; formula H2O, charge 0; SMILES O
Right side:
- 2-(2-methylsulfanyl)ethylmalate [2-(2-methylthioethyl)malate(2−)]: CHEBI:58816; formula C7H10O5S, charge -2; SMILES CSCCC(O)(CC(=O)[O-])C(=O)[O-]
- CoA [coenzyme A(4−)]: CHEBI:57287; formula C21H32N7O16P3S, charge -4; SMILES CC(C)(COP(=O)([O-])OP(=O)([O-])OC[C@H]1O[C@@H](n2cnc3c(N)ncnc32)[C@H](O)[C@@H]1OP(=O)([O-])[O-])[C@@H](O)C(=O)NCCC(=O)NCCS
- H(+) [hydron]: CHEBI:15378; formula H, charge 1; SMILES [H+]
Reaction SMILES (left to right): CSCCC(=O)C(=O)[O-].CC(=O)SCCNC(=O)CCNC(=O)[C@H](O)C(C)(C)COP(=O)([O-])OP(=O)([O-])OC[C@H]1O[C@@H](N2C=NC3=C2N=CN=C3N)[C@H](O)[C@@H]1OP(=O)([O-])[O-].[H]O[H]>>CSCCC(O)(CC(=O)[O-])C(=O)[O-].CC(C)(COP(=O)([O-])OP(=O)([O-])OC[C@H]1O[C@@H](N2C=NC3=C2N=CN=C3N)[C@H](O)[C@@H]1OP(=O)([O-])[O-])[C@@H](O)C(=O)NCCC(=O)NCCS.[H+]
Status: approved, chemically balanced.
Gene Ontology function: GO:0010177 methylthioalkylmalate synthase activity
Cross-references: MetaCyc RXN-2202; KEGG R08619
Specific form of: an omega-(methylsulfanyl)-2-oxoalkanoate + acetyl-CoA + H2O = a 2-(omega-methylsulfanyl)alkylmalate + CoA + H(+) (RHEA:50624)

Enzymes curated in Swiss-Prot (2 proteins, 1 organisms):
- Eutrema japonicum (Wasabi plant) (Eutrema wasabi): MAM1-1, Methylthioalkylmalate synthase 1-1, chloroplastic (P0DO77; experimental; PMID:38614832); MAM1-2, Methylthioalkylmalate synthase 1-2, chloroplastic (P0DO78; experimental; PMID:38614832)

Literature: PMID:17369439, PMID:15110687, PMID:31023839, PMID:39322014, PMID:14740211, PMID:38614832, PMID:15155874
